Schematic diagram showing the effects of Kir4.1 inhibition on neuronal excitability and astrocytic BDNF expression
Inwardly Rectifying Potassium Channel Kir4.1 as a Novel Modulator of BDNF Expression in Astrocytes. Yukihiro Ohno, et al. Int J Mol Sci. 2018 Nov;19(11):3313. PMC6274740, F6

Schematic diagram showing the effects of Kir4.1 inhibition on neuronal excitability and astrocytic BDNF expression. Inhibition (e.g., gene mutation, reduced expression, and pharmacological blockade) of Kir4.1 channels increases the [K+]o and [Glu]o levels at synapses and elevates neural excitability. Kir4.1 inhibition also activates the Ras/Raf/MEK/ERK signaling pathway and enhances BDNF expression in astrocytes, facilitating neural sprouting, synaptogenesis, neurogenesis and reactive gliosis. Through these influences, Kir4.1-containnng channels seem to play crucial roles in modulating the development of central nervous system disorders such as epilepsy and mood disorders (e.g., major depression).
